# MalR - Staphylococcaceae

Organism: Staphylococcaceae
Source: RegPrecise 3
Regulator type: Transcription factor
Regulation mode: repressor
Genomes: Staphylococcus aureus subsp. aureus N315 (9 genes); Staphylococcus haemolyticus JCSC1435 (2 genes); Staphylococcus saprophyticus subsp. saprophyticus ATCC 15305 (2 genes); Macrococcus caseolyticus JCSC5402 (10 genes)
Most common sites: TTATGCAATCGTTTGCACAA, TTGTGCAAACGTTTTCACAA, TTATGCAAACGATTGCATTA, TCGCGCAAACGTTTGCACAA, TTATGCAATCGTTTGCAAAA

Regulated gene orthologs, most conserved first:
- malR (Maltose operon transcriptional repressor MalR, LacI family): 4 of 4 genomes (SA1339, SH1407, SSP1245, MCCL_0356)
- malA (Alpha-glucosidase (EC 3.2.1.20)): 4 of 4 genomes (SA1338, SH1408, SSP1246, MCCL_0362)
- mdxK (Maltose/maltodextrin transport ATP-binding protein): 2 of 4 genomes (SA0206, MCCL_0361)
- mdxE (Maltose/maltodextrin ABC transporter, substrate binding protein): 2 of 4 genomes (SA0207, MCCL_0353)
- mdxF (Maltose/maltodextrin ABC transporter, permease protein): 2 of 4 genomes (SA0208, MCCL_0354)
- mdxG (Maltose/maltodextrin ABC transporter, permease protein): 2 of 4 genomes (SA0209, MCCL_0355)
- gfoA (putative glucose dehydrogenase A): 2 of 4 genomes (SA0210, MCCL_0358)
- gfoB (putative glucose dehydrogenase B): 2 of 4 genomes (SA0211, MCCL_0359)
- gfoI (putative sugar isomerase): 2 of 4 genomes (SA0212, MCCL_0360)
- MCCL_0357 (trehalosemaltose utilization protein): 1 of 4 genomes (MCCL_0357)

Biological process: Maltose utilization; Maltodextrin utilization
Effector: Maltose
Regulator family: LacI
